Pathway: dUMP biosynthesis
Organism: Methanosarcina acetivorans (strain ATCC 35395 / DSM 2834 / JCM 12185 / C2A)

Class: Pyrimidine metabolism

Sub-pathway: dUMP from dCTP (dUTP route)
Step 2 of 2: Probable deoxyuridine 5'-triphosphate nucleotidohydrolase, gene dut (MA_0440), UniProt Q8TGX9, EC 3.6.1.23
  dUTP + H2O = dUMP + diphosphate + H(+) [RHEA:10248]
  Evidence for the pathway: by sequence model
